Pathway figure: Biogenesis and mechanism of miRNAs
Paper: The role of microRNAs in acrylamide toxicity. Mina Homayoonfal, et al. Front Nutr. 2024;11(NA). PMC10917983, F2
Automatic matches of the figure's words to Homo sapiens gene names (unchecked): DGCR8, DROSHA, AGO2, XRN1, PAN3, PAN2

Caption: Biogenesis and mechanism of miRNAs. The production of the pri-miRNA transcript marks the beginning of canonical miRNA biogenesis. The pri-miRNA is broken down through the microprocessor complex made up of DiGeorge Syndrome Critical Region 8 (DGCR8) and Drosha to create the precursor-miRNA (pre-miRNA). Thus, the pre-miRNA has been processed to create a mature miRNA duplex within the cytoplasm in a way that is reliant on Exportin5 and RanGTP. The mature miRNA duplex is then loaded onto a member of the Argonaute (AGO) family of proteins to create a miRNA-induced silencing complex (miRISC). Small hairpin RNA (shRNA) has been first cut via the microprocessor complex in the non-canonical pathways and then transported to the cytoplasm by Exportin5/RanGTP. They undergo more processing via cleavage that relies on AGO2 but not Dicer. Dicer is required for the 7-methylguanine capped (m7G)-pre-miRNA and the mirtrons’ cytoplasmic maturation, although their nucleocytoplasmic shuttling differs. While Exportin1 exports m7G-pre-miRNA, Exportin5/RanGTP exports mirtrons. A functioning miRISC complex has been the end outcome of every possible path. Most frequently, target mRNAs are bound by miRISC to prevent translation; probably by interacting with the eIF4F complex, this is achieved. The poly (A)-deadenylases CCR4-NOT and PAN2/3 are then recruited through GW182 family proteins that are coupled to Argonaute. The decapping complex might remove the target mRNA’s m7G cap since deadenylation, initiated by PAN2/3 and completed by the CCR4-NOT complex, has taken place. The exoribonuclease XRN1 might then cause decapped mRNA’s 5’–3’ degradation, adapted from O’Brien et al. (55)
